Candidate Homo sapiens genes, from OCR of the figure and alias matching: SMC3, CTAA1, LNPEP, SERPINB6, HACD1, CAP1, SORBS1, BRD4, CAP2, SLC29A1, EIF4E, EIF4E2, EIF4E3, EIF4G1, EIF4G2, EIF4G3, MKNK1, EIF4A1, EIF4A2, EIF4A3

Caption: The eukaryotic initiation factor (eIF) 4F complex consists of: eIF4E, the subunit that binds to the 5′ cap and thus brings the complex to the mRNA; eIF4G, the scaffolding protein to which the other components bind; mitogen-activated protein kinase-interacting kinase 1 (Mnk1), an eIF4E kinase; and eIF4A, an RNA helicase. The functionality of the eIF4F complex relies on the association between eIF4E and eIF4G. However, the binding of 4E-BP to eIF4E displaces eIF4E from eIF4G and the remainder of the complex, and thus inhibits cap-dependent translation. mTOR complex 1 (mTORC1) controls whether or not 4E-BP binds eIF4E by controlling 4E-BP phosphorylation. When mTORC1 is active, under positive growth conditions (a), it phosphorylates 4E-BP, which is therefore unable to bind to eIF4E. Thus, eIF4E is free to bind to eIF4G, which completes the eIF4F complex on the 5′ cap and permits translation to proceed. Under negative growth conditions, for example, during stress or the inhibition of mTORC1 by rapamycin (b), mTORC1 is inactive; 4E-BP therefore becomes hypophosphorylated and binds efficiently to eIF4E, thereby removing it from the eIF4F complex and inhibiting cap-dependent translation.
Paper: The TORrid affairs of viruses: effects of mammalian DNA viruses on the PI3K–Akt–mTOR signalling pathway. Nicholas J. Buchkovich, et al. Nat Rev Microbiol. ;6(4):266-275. PMC2597498, F3
Pathway figure: The TORrid affairs of viruses: effects of mammalian DNA viruses on the PI3K–Akt–mTOR signalling pathway
